Panobinostat (part 11 of 11)
Homo sapiens, Comparative Toxicogenomics Database, MeSH D000077767

- [Panobinostat co-treated with Disulfiram] results in increased release from viral latency, in Blood (PMID 25822022)
- Panobinostat promotes the reaction [bryostatin 1 results in increased release from viral latency], in Blood (PMID 25822022)
- Panobinostat results in increased release of cytochrome c from mitochondria, in U937 Cells (PMID 22923501)
- Resveratrol promotes the reaction [Panobinostat results in increased release of cytochrome c from mitochondria], in U937 Cells (PMID 22923501)
